RNF25 (Homo sapiens): relations recorded in Comparative Toxicogenomics Database
This database curates links between chemicals and genes. Its gene-to-gene pairs are inferred by rule, often only because both genes are linked to the same chemical, so the cited papers may not show a direct effect.

RNF25 has its expression controlled by PPARA [PMID 19710929].
RNF25 has its state changed by OGA.
RNF25 is affected by CGP 52608 [PMID 28238834]; Delta(9)-tetrahydrocannabinol [PMID 29691375]; FR900359 [PMID 37730182]; Lactic Acid [PMID 30851411]; N(alpha)-methyl-L-tryptophan [PMID 31054353]; aristolochic acid A [PMID 33212167]; caffeine [PMID 35688186]; cisplatin [PMID 27594783]; cylindrospermopsin [PMID 24921660]; diethylstilbestrol [PMID 36621641]; doxorubicin [PMID 29803840]; enzyme inhibitor [PMID 23301498]; methyl methanesulfonate [PMID 23649840, 26011545]; pirinixic acid [PMID 19710929].
RNF25 is in a complex with RORA.